A drug

Properties
  Formula: C24H32N2O5. HCl
  Exact mass: 464.2078
  Mol weight: 464.98

Efficacy
  Sedative (veterinary)

This drug is Metoserpate hydrochloride (USAN).
KEGG drug D05013

Cross-references
  CAS: 1178-29-6
  PubChem: 47206740
  LigandBox: D05013
